OptFlux repository model iCM925: D-Alanine metabolism
Organism: an organism that the file does not name
2 reactions and 11 genes.

1. Alanine racemase (ALAR), EC 5.1.1.1
   ala-L <=> ala-D  (cytoplasm)
   Genes: Cbei_2758 or Cbei_4113 or Cbei_0863 or Cbei_0731 or Cbei_0234 or Cbei_2457 or Cbei_0047 or Cbei_4422 or Cbei_1831 or Cbei_4148

2. D-alanine transaminase (ALATA_D), EC 2.6.1.21
   akg + ala-D <=> glu-D + pyr  (cytoplasm)
   Genes: Cbei_2762

Genes: Cbei_2758, Cbei_4113, Cbei_0863, Cbei_0731, Cbei_0234, Cbei_2457, Cbei_0047, Cbei_4422, Cbei_1831, Cbei_4148, Cbei_2762